Oxalate degradation in Escherichia coli O139:H28 (strain E24377A / ETEC)

Class: Metabolic intermediate degradation

Sub-pathway: CO(2) and formate from oxalate
Step 1 of 2: Formyl-CoA:oxalate CoA-transferase, gene frc (EcE24377A_2662), UniProt A7ZPI2, EC 2.8.3.16
  formyl-CoA + oxalate = oxalyl-CoA + formate [RHEA:16545]
  Function: Involved in the catabolism of oxalate and in the adapatation to low pH via the induction of the oxalate-dependent acid tolerance response (ATR). Catalyzes the transfer of the CoA moiety from formyl-CoA to oxalate (By similarity).
  Evidence for the pathway: by sequence model
